Trabectedin
Rattus norvegicus, Comparative Toxicogenomics Database, MeSH D000077606

Trabectedin results in increased expression of mRNA:
- Abcb1a, Abcb1b, Ccnd1, Cdk1 (PMID 12154027)

Trabectedin results in decreased expression of mRNA:
- Ca3, Cyp1a2, Cyp3a2, Cyp3a9 (PMID 12154027)

Trabectedin results in decreased activity of protein:
- Cyp2e1, Cyp3a2 (PMID 12154027)

Trabectedin results in increased expression of protein:
- Mki67 (PMID 12154027)

Interactions in context:
- Trabectedin inhibits the reaction [2-Acetylaminofluorene results in increased expression of CYP3A23-3A1 mRNA] (PMID 12504080)
